Organism: Homo sapiens

Regulation collected from pathway and interaction resources:
- FYN (Tyrosine-protein kinase Fyn) inhibits [this gene product] [HPRD, HPRD-phos, PhosphoPoint, PhosphoSite, SIGNOR, iPTMnet, phosphoELM; PMID 15206927]
- ROCK2 (Rho-associated protein kinase 2) acts on [this gene product] [PhosphoSite, iPTMnet; PMID 20861310]
- Signalling regulators without a cited paper, each acts on [this gene product]: SRC [PhosphoSite, iPTMnet]
- AR (Androgen receptor) regulates transcription of [this gene product] [HTRIdb; PMID 20610535]
- hsa-miR-1-3p targets the mRNA of [this gene product] [miRTarBase, miRecords; PMID 20144220]
- Phosphorylation at Tyr10 by SRC [PhosphoSite]
- Phosphorylation at Tyr261 by FYN [HPRD, KEA, PhosphoSite, SIGNOR, phosphoELM; PMID 15206927]
- Phosphorylation at Ser293 by ROCK2 [PhosphoSite]

Intercellular roles and location: intracellular

Target: CNN3
Identifier: Q15417
Protein name: Calponin-3